Regulated entity: SLC12A6
Type: protein
Organism: Homo sapiens
Identifier: Q9UHW9
Protein name: Solute carrier family 12 member 6

Curated causal relations that act on it:
- STK39 (STE20/SPS1-related proline-alanine-rich protein kinase) down-regulates the activity of SLC12A6 by phosphorylation at Ser96 (IEDLSQNsITGEHSQ).
  Evidence (PMID 24043619; in vitro): We observed that in vitro activated STE20/SPS1-related proline/alanine-rich kinase (SPAK) complexed to its regulatory MO25 subunit phosphorylated KCC3 at Ser-96 and that in Xenopus laevis oocytes Ser-96 of human KCC3 is phosphorylated in isotonic conditions and becomes dephosphorylated during incubation in hypotonicity, leading to a dramatic increase in KCC3 function.
- WNK1 (Serine/threonine-protein kinase WNK1) down-regulates SLC12A6 by phosphorylation at Thr991 (SAYTYERtLMMEQRS), Thr1048 (YQEKVHMtWTKDKYM).
  Evidence (PMID 19665974; Homo sapiens, neuron, brain): We have attempted to identify kinases and phosphatases involved in the modulation of phosphorylation at kcc3 t991 and t1048. the wnk kinases and spak/osr1 are strong candidates for kcc3 regulatory kinases.
- WNK3 (Serine/threonine-protein kinase WNK3) down-regulates the activity of SLC12A6 by phosphorylation at Thr991 (SAYTYERtLMMEQRS), Thr1048 (YQEKVHMtWTKDKYM), Ser96 (IEDLSQNsITGEHSQ).
  Evidence (PMID 24043619; Homo sapiens): WNK3, which inhibits the activity of KCC3, promoted phosphorylation of Ser-96 as well as Thr-991 and Thr-1048.
  Evidence (PMID 21613606): We have shown that with-no-lysine kinase 3 (WNK3) possesses several properties that suggest it could be the Cl−/volume-sensitive regulatory kinase that, in association with protein phosphatases, reciprocally modifies the phosphorylation/dephosphorylation states of the SLC12 proteins and thus their activities WNK3 activates NKCC1/2 and NCC and inhibits the KCCs